Lipid IV(A) biosynthesis in Helicobacter pylori (strain ATCC 700392 / 26695) (Campylobacter pylori)

Class: Glycolipid biosynthesis

Sub-pathway: lipid IV(A) from (3R)-3-hydroxytetradecanoyl-[acyl-carrier-protein] and UDP-N-acetyl-alpha-D-glucosamine
Step 1 of 6: Acyl-[acyl-carrier-protein]--UDP-N-acetylglucosamine O-acyltransferase, gene lpxA (HP_1375), UniProt O25927, EC 2.3.1.129
  a (3R)-hydroxyacyl-[ACP] + UDP-N-acetyl-alpha-D-glucosamine = a UDP-3-O-[(3R)-3-hydroxyacyl]-N-acetyl-alpha-D-glucosamine + holo-[ACP] [RHEA:67812]
  Location: Cytoplasm
  Evidence for the pathway: by sequence model
Step 2 of 6: UDP-3-O-acyl-N-acetylglucosamine deacetylase, gene lpxC (HP_1052), UniProt O25692, EC 3.5.1.108
  a UDP-3-O-[(3R)-3-hydroxyacyl]-N-acetyl-alpha-D-glucosamine + H2O = a UDP-3-O-[(3R)-3-hydroxyacyl]-alpha-D-glucosamine + acetate [RHEA:67816]
  Cofactors: Zn(2+)
  Evidence for the pathway: by sequence model
Step 6 of 6: Tetraacyldisaccharide 4'-kinase, gene lpxK (HP_0328), UniProt O25095, EC 2.7.1.130
  a lipid A disaccharide + ATP = a lipid IVA + ADP + H(+) [RHEA:67840]
  Evidence for the pathway: by sequence model
